# References for The Conical Nanopore (ConNP) Family (TC 1.D.69)

Lan, W.J., M.A. Edwards, L. Luo, R.T. Perera, X. Wu, C.R. Martin, and H.S. White. (2016). Voltage-Rectified Current and Fluid Flow in Conical Nanopores. Acc Chem Res. [Epub: Ahead of Print]
Shehzad, M.A., Y. Wang, A. Yasmin, X. Ge, Y. He, X. Liang, Y. Zhu, M. Hu, X. Xiao, L. Ge, C. Jiang, Z. Yang, M.D. Guiver, L. Wu, and T. Xu. (2019). Biomimetic Nanocones that Enable High Ion Permselectivity. Angew Chem Int Ed Engl. [Epub: Ahead of Print]